Relations of Homo sapiens ACLY in Comparative Toxicogenomics Database, through Pathway Commons
Pathway Commons computed the links between genes from records about chemicals. Many just mean that two genes share a chemical or a treatment in the cited papers.

ACLY has its expression controlled by BRAF [PMID 29950559]; ESR2 [PMID 20884965]; FGF2 [PMID 37664457]; NR1H3 [PMID 30003287]; TP53 [PMID 26512780].
ACLY has its state changed by FLOT1 [PMID 22669515, 25895662]; FLOT2 [PMID 22669515, 25895662]; OGA.
ACLY is affected by (-)-epigallocatechin 3-gallate [PMID 20706672]; 1-chloro-2,4-dinitrobenzene; 17beta-estradiol [PMID 31614463]; 4,4'-sulfonyldiphenol [PMID 31121516, 34186270]; Aflatoxin B2 alpha [PMID 30157460]; Aluminum [PMID 17762189]; Bisphenol B [PMID 34186270]; Enterolactone [PMID 19167446]; FR900359 [PMID 37730182]; GW 4064 [PMID 30611723]; Ganoderic acid A [PMID 29852127]; Glucose [PMID 26811028]; N(alpha)-methyl-L-tryptophan [PMID 31054353]; Oleacein [PMID 31150784]; Osajin [PMID 20706672]; Pomiferin [PMID 20706672]; Resveratrol [PMID 20706672]; Rosavin [PMID 20706672]; acrolein [PMID 32845096]; aflatoxin B1 [PMID 30157460]; amiodarone [PMID 32084307, 32535746]; avobenzone [PMID 31016361]; benzene-1,2,4-triol [PMID 17572062]; benzo[a]pyrene [PMID 27901495, 30157460]; benzo[a]pyrene diol epoxide I [PMID 34454013].
ACLY is affected by benzo[e]pyrene [PMID 30157460]; bisphenol A [PMID 30903817, 32145629, 37567409]; bisphenol F [PMID 34186270]; brexpiprazole [PMID 37347510]; caffeic acid [PMID 28576465]; caffeine [PMID 35688186]; chlorogenic acid [PMID 20706672]; chloropicrin [PMID 26352163]; chromium(6+) [PMID 32525551]; cobalt dichloride [PMID 19320972, 19376846]; cortisol [PMID 30776459]; coumestrol [PMID 19167446]; cyclosporin A [PMID 20106945]; dicrotophos [PMID 28302478]; dioxygen [PMID 26087400]; diuron [PMID 35967413]; doxorubicin [PMID 29803840]; enzyme inhibitor [PMID 23301498]; ethyl methanesulfonate [PMID 23649840]; formaldehyde [PMID 23649840]; genistein [PMID 20706672, 20884965]; indometacin [PMID 32535746]; isotretinoin [PMID 20436886]; ivermectin [PMID 32959892]; lipid [PMID 30140005].
ACLY is affected by metformin [PMID 28576465]; methapyrilene [PMID 30157460]; methyl methanesulfonate [PMID 23649840]; mifepristone [PMID 17584828]; oleic acid [PMID 30611723, 31340670]; ozone [PMID 32845096]; picoxystrobin [PMID 33512557]; puerarin [PMID 20706672]; quercetin [PMID 17032037, 20596804]; rotenone [PMID 33512557]; sarin [PMID 19522546]; silibinin [PMID 25294820]; silicon dioxide [PMID 25895662]; sodium arsenite [PMID 34032870]; sulindac [PMID 32535746]; sunitinib [PMID 31533062]; toluene [PMID 26717081]; trametinib [PMID 29950559]; troglitazone [PMID 25572481]; tunicamycin [PMID 29453283]; urethane [PMID 28818685]; valproic acid [PMID 17292431, 24489787, 25979313, 30003287].